Organism: Homo sapiens

Regulation collected from pathway and interaction resources:
1. AR (Androgen receptor) regulates transcription of [this gene product] [ARACNe-GTEx, HTRIdb, ReMap, DoRothEA confidence C; PMID 20610535]
2. FOXP3 (Forkhead box protein P3) regulates transcription of [this gene product] [HTRIdb; PMID 20554955]

Intercellular roles and location: intracellular

Target: SUGCT
Identifier: Q9HAC7
Protein name: Succinyl-CoA:glutarate CoA-transferase